Automatic matches of the figure's words to Homo sapiens gene names (unchecked): KL, ENG, COMP
Automatic matches of the figure's words to Mus musculus gene names (unchecked): Kl, ap, Eng, Bey, Ba1, ci, Ie, Dh, Comp, da

Caption: KEGG pathway enrichment analysis of cluster III proteins. (A) The differentially regulated cluster III protein network in differ-SH-SY5Y neural cells in response to 6-OHDA is visualized using Cytoscape 3.8.0. The Red nodes indicate the significantly upregulated cluster III proteins (p < 0.05). (B) The position of cluster III proteins in the KEGG SLE pathway during the 6-OHDA induced neurodegeneration process are shown as pink-coloured boxes. The 17 cluster III proteins involved in this pathway are from H2A histone family member (H2AFX, H2AFY, H2AFY2), Histone H2B type (H2BFS), Histone cluster 1 H2B family (HIST1H2BB, HIST1H2BC, HIST1H2BD, HIST1H2BH, HIST1H2BJ, HIST1H2BK, HIST1H2BM, HIST1H2BN, HIST1H2BO), Histone cluster 1 H3 family (HIST1H3A), Histone cluster 1 H4 family (HIST1H4A) and Histone cluster 2 H2B family (HIST2H2BE, HIST2H2BF) (Adapted from KEGG Systemic Lupus Erythematosus pathway- hsa05322)
Paper: 6-Hydroxydopamine Induces Neurodegeneration in Terminally Differentiated SH-SY5Y Neuroblastoma Cells via Enrichment of the Nucleosomal Degradation Pathway: a Global Proteomics Approach. Kasthuri Bai Magalingam, et al. J Mol Neurosci. 2022;72(5):1026-1046. PMC9064865, F5
Pathway figure: 6-Hydroxydopamine Induces Neurodegeneration in Terminally Differentiated SH-SY5Y Neuroblastoma Cells via Enrichment of the Nucleosomal Degradation Pathway: a Global Proteomics Approach
